Peli3 (MGI:MGI:1924963)
Organism: Mus musculus
Type: Gene Ontology causal activity model

Annotated activities:
- Peli3 acts causally upstream of or within negative regulation of type I interferon production [mutant phenotype: PMID 23042151]
- Peli3 acts causally upstream of or within negative regulation of protein ubiquitination [genetic interaction: PMID 23042151]
- Peli3 acts causally upstream of or within regulation of nucleotide-binding oligomerization domain containing 1 signaling pathway [mutant phenotype: PMID 23892723]
- Peli3 acts causally upstream of or within protein K63-linked ubiquitination [direct assay: PMID 23892723]
- Peli3 acts causally upstream of or within defense response to Gram-negative bacterium [mutant phenotype: PMID 23892723]
- Peli3 acts causally upstream of or within negative regulation of extrinsic apoptotic signaling pathway [sequence orthology: PMID 23950925]
- Peli3 acts causally upstream of or within positive regulation of nucleotide-binding oligomerization domain containing 2 signaling pathway [mutant phenotype: PMID 23892723]
- Peli3 acts causally upstream of or within negative regulation of Toll signaling pathway [genetic interaction: PMID 23042151]
- Peli3 acts causally upstream of or within negative regulation of tumor necrosis factor-mediated signaling pathway [mutant phenotype: PMID 23950925]
- Peli3 has protein binding; input Arhgef28 [physical interaction: PMID 23892723]
- Peli3 has protein binding; input Casp8 [physical interaction: PMID 24113711]
- Peli3 has protein binding; input Traf6 [physical interaction: PMID 23042151]
- Peli3 has protein binding; input Ripk1 [physical interaction: PMID 24113711]
- Peli3 has ubiquitin protein ligase activity; input Traf6 [mutant phenotype: PMID 23042151]
- Peli3 has ubiquitin-protein transferase activity; input Ripk2 [direct assay: PMID 23892723]
Other statements:
- Peli3 has no recorded location [no data found: GO_REF:0000015]